# Argininosuccinate lyase (gene ARGH, UniProt Q8G5F3, HMDBP12522); also called ASAL, Arginosuccinase

Organism: Bifidobacterium longum NCC2705
EC: 4.3.2.1
Domains: Lyase_1 (PF00206), ASL_C2 (PF14698)

## Reactions
reaction R01086 (experimental data)

## Associated metabolites
Carbamoyl

## Pathways
Alanine, aspartate and glutamate metabolism (map00250); Arginine biosynthesis (map00220); Biosynthesis of amino acids (map01230); Biosynthesis of secondary metabolites (map01110); L-arginine biosynthesis

## Gene Ontology
Biological process: arginine biosynthetic process via ornithine
Cellular component: cytoplasm
Molecular function: argininosuccinate lyase activity

## References
PMID 12381787